MIBiG BGC0000569: plantazolicin

Organism: Bacillus velezensis FZB42 (NCBI taxon 326423)
Biosynthetic class: ribosomal, RiPP (RiPP type LAP; peptidases ptnK)
Locus: FN668567.1. Evidence linking the locus to the compound: Knock-out studies; Enzymatic assays; Heterologous expression; Gene expression correlated with compound production
Annotation: completeness complete, quality questionable.

Compounds
- plantazolicin: bioactivity: antibacterial; database ids chemspider:28419936

Genes, in cluster order
- ptnE (CBJ61630.1): PtnE protein
- ptnF (CBJ61631.1): PtnF protein
- ptnG (CBJ61632.1): PtnG protein. predicted role: transport
- ptnH (CBJ61633.1): PtnH protein
- ptnI (CBJ61634.1): PtnI protein
- ptnA (CBJ61635.1): PtnA protein
- ptnJ (CBJ61636.1): PtnJ protein
- ptnD (CBJ61637.1): PtnD protein. predicted role: biosynthetic; domains Plantazolicin_C_RRE
- ptnC (CBJ61638.1): PtnC protein. predicted role: biosynthetic; domains YcaO, TIGR03604
- ptnB (CBJ61639.1): PtnB protein. predicted role: biosynthetic; domains PF00881
- ptnK (CBJ61640.1): PtnK protein. predicted role: biosynthetic, additional; domains Abi
- ptnL (CBJ61641.1): PtnL protein

References: PMID 20971906, PMID 21950656, PMID 21568297, PMID 23823732, PMID 23878226, PMID 24085393